oryzalexin D and E biosynthesis

Source: MetaCyc pathway diagram

Processes:
1. a reduced [NADPH-hemoprotein reductase] + O2 + ent-sandaracopimaradiene => an oxidized [NADPH-hemoprotein reductase] + ent-sandaracopimaradien-3β-ol + H2O
   catalysed by: diterpene olefin hydroxylase (needs or is activated by (-)-methyl jasmonate)
2. NADPH + H+ + ent-sandaracopimaradien-3β-ol + O2 => oryzalexin D + NADP+ + H2O
   catalysed by: cytochrome P450 dependent ent-sandaracopimardiene 7β-hydroxylase (needs or is activated by (-)-methyl jasmonate)
3. NADPH + ent-sandaracopimaradien-3β-ol + O2 + H+ => H2O + oryzalexin E + NADP+
   catalysed by: cytochrome P450 dependent ent-sandaracopimardiene 9β-hydroxylase (needs or is activated by (-)-methyl jasmonate)
4. O2 + H+ + NADPH + ent-sandaracopimaradiene => NADP+ + 7β-hydroxy-ent-sandaracopimaradiene + H2O
   catalysed by: cytochrome P450 dependent ent-sandaracopimardiene 7β-hydroxylase (needs or is activated by (-)-methyl jasmonate); cytochrome P450 dependent ent-sandaracopimardiene 9β-hydroxylase (needs or is activated by (-)-methyl jasmonate)
5. 7β-hydroxy-ent-sandaracopimaradiene + O2 + NADPH + H+ => H2O + oryzalexin D + NADP+
   catalysed by: diterpene olefin hydroxylase (needs or is activated by (-)-methyl jasmonate)

Identifier: PWY-7478
